FOLH1
Organism: Homo sapiens

Complexes listed under this subunit:
1. FOLH1 x4 [PDB; PDB:9hvk, PDB:9hvl, PDB:1z8l, PDB:9hvi, PDB:9hlw]